Th2 Cell
Rostock disease maps (immune cells, liver, lysosome). Organism: Homo sapiens.

Interactions:
- IL4 [DC / NKT / macrophage / CD4+ T cell] => IL4 (transport; PMID 26583093, 18053164)
- IL4 + type i il-4r (IL4R:IL2RG) [Th2 cell] => il4:type i il-4r (IL4:IL4R:IL2RG) [Th2 cell] (association; PMID 23087426)
- IL4 or IL13 triggers type ii il-4r (IL4R:IL13RA1) [Cell] (PMID 26187331)
- il4:type i il-4r (IL4:IL4R:IL2RG) [Th2 cell] activates th2 il4r signaling via jak-stat [Th2 cell] (PMID 23087426)
- STAT6 [Th2 cell] => STAT6 [Th2 cell] (requires th2 il4r signaling via jak-stat [Th2 cell]; PMID 19151747)
- IL4R mRNA [Th2 cell nucleus] => IL4R (catalysed by STAT6 [Th2 cell]; PMID 20103781)
- IL2RG mRNA [Th2 cell nucleus] => IL2RG (catalysed by STAT6 [Th2 cell]; PMID 20103781)
- GATA3 mRNA [Th2 cell nucleus] => GATA3 (catalysed by STAT6 [Th2 cell]; inhibited by TBX21; PMID 19151747, 26267154, 21632975)
- IL4R + IL2RG => type i il-4r (IL4R:IL2RG) [Th2 cell] (association)
- IL13 mRNA [Th2 cell nucleus] => IL13 (catalysed by STAT5A [Th2 cell], GATA3; PMID 20103781)
- IL4 mRNA [Th2 cell nucleus] => IL4 (catalysed by STAT5A [Th2 cell], GATA3, CMIP; PMID 20103781)
- IL5 mRNA [Th2 cell nucleus] => IL5 (catalysed by GATA3; PMID 20103781)
- CMIP mRNA [Th2 cell nucleus] => CMIP (catalysed by GATA3; inhibited by RUNX3; PMID 20103781, 20399120)
- GATA3 inhibits th1 response [Th1 cell] (PMID 9846495)
- IL13 => IL13 (transport; PMID 20103781)
- IL13 + IL13RA2 [B cell] => IL13RA2:IL13 [B cell] (association; PMID 7903680)
- IL13RA2:IL13 [B cell] triggers b cell response [B cell] (PMID 7903680)
- IL4 inhibits th1 response [Th1 cell] (PMID 23991011)
- IL4 => IL4 (transport; PMID 20103781)
- type ii il-4r (IL4R:IL13RA1) [Cell] => il4:il13:type ii il-4r (IL4R:IL13RA1:IL4:IL13) [Cell] (PMID 26187331)
- il4:il13:type ii il-4r (IL4R:IL13RA1:IL4:IL13) [Cell] activates STAT6 [Cell] (PMID 26187331)
- STAT6 [Cell] triggers cell proliferation [Cell] (PMID 26187331)
- STAT6 [Cell] triggers inflammatory mediators [Cell] (PMID 26187331)
- STAT6 [Cell] triggers metastasis [Cell] (PMID 26187331)
- STAT6 [Cell] activates ALOX15 [Cell] (PMID 31333453)
- Th2 proteins (IL13:IL2RG:IL4R:IL4:GATA3:IL5:CMIP) {family} [Th2 cell] activates th2 response [Th2 cell] (PMID 26583093)
- IL4R gene [Th2 cell nucleus] => IL4R mRNA [Th2 cell nucleus] (transcription)
- IL2RG gene [Th2 cell nucleus] => IL2RG mRNA [Th2 cell nucleus] (transcription)
- IL4 gene [Th2 cell nucleus] => IL4 mRNA [Th2 cell nucleus] (transcription)
- IL13 gene [Th2 cell nucleus] => IL13 mRNA [Th2 cell nucleus] (transcription)
- GATA3 gene [Th2 cell nucleus] => GATA3 mRNA [Th2 cell nucleus] (transcription)
- IL5 gene [Th2 cell nucleus] => IL5 mRNA [Th2 cell nucleus] (transcription)
- CMIP gene [Th2 cell nucleus] => CMIP mRNA [Th2 cell nucleus] (transcription)
- IL12A [Th1 cell] activates TBX21 [Th1 cell] (PMID 16220539)
- IL12A [Th1 cell] activates RUNX3 [Th1 cell] (PMID 19450151)
- TBX21 [Th1 cell] => TBX21 (transport; PMID 20103781)
- RUNX3 [Th1 cell] => RUNX3 (transport; PMID 20103781, 22685315)
- IL12B [Th1 cell] activates RUNX3 [Th1 cell] (PMID 19450151)
- IL12B [Th1 cell] activates TBX21 [Th1 cell] (PMID 16220539)
- IL2 [Th1 cell] => IL2 (transport; PMID 20103781, 32226303)
- IL2 + il2 receptor (IL2RA:IL2RB:IL2RG) [Th2 cell] => IL2RA:IL2RB:IL2:IL2RG [Th2 cell] (association; PMID 23080204)
- IL2RA:IL2RB:IL2:IL2RG [Th2 cell] activates th2 il2r signaling via jak-stat [Th2 cell] (PMID 23080204)
- STAT5A [Th2 cell] => STAT5A [Th2 cell] (requires th2 il2r signaling via jak-stat [Th2 cell]; PMID 23080204, 23352221)

Genes: IL13, IL2RG, IL4R, IL4, GATA3, IL5, CMIP, IL2RA, IL2RB, IL2, IL13RA1, IL13RA2, STAT6, STAT5A, RUNX3, TBX21, IL12B, IL12A, ALOX15

Outcomes and processes: th2 response, cell proliferation, inflammatory mediators, metastasis, th1 response, b cell response, th2 il4r signaling via jak-stat, th2 il2r signaling via jak-stat